Sirolimus (part 1 of 2)
Rattus norvegicus, Comparative Toxicogenomics Database, MeSH D020123

Sirolimus results in increased expression of mRNA:
- A2m, Abca1, Angptl6, Ccn2, Cldn7, Cp, Ddit4l, Fbln1, Fgb, Gpnmb, Guca2a, Havcr1, Igfbp1, Kifap3, Klf5, Lamc2, Lcn2, Ogn, Pkp4, Ppl, Prcp, Ren, S100g, Serpina3n, Slc12a3, Slc7a12, Vcan (PMID 21865292)
- Atg5, Becn1, Map1lc3b (PMID 30611790)
- Mtor, Tp53 (PMID 24971338)
- Slco1a4 (PMID 11589784)

Sirolimus results in decreased expression of mRNA:
- Abcc8, Ace2, C1qa, C1qc, C3, Cd68, Clec4a, Col1a1, Cxcl10, Cxcl13, Ddit4l, Dnajc6, Dusp15, F2, Fgb, Gtpbp4, Igfbp5, Kifc1, Klk1c10, Klk1c9, Mmp9, Prlr, S100a4, Slc16a1, Slc22a13, Slc5a1 (PMID 21865292)
- Tgfb1, Tnf (PMID 24971338)
- Abcc2 (PMID 11589784)
- Hif1a (PMID 19335982)
- Vasn (PMID 17028423)

Sirolimus results in decreased expression of protein:
- Cdkn1a, Cdkn1b, Glb1, Mtor (PMID 22561310)
- Ncf1, Ncf2, Rac1 (PMID 21195169)
- Aqp2, Slc12a1 (PMID 19656910)
- Aifm1 (PMID 16497721)
- Ccnd1 (PMID 7532117)
- Sqstm1 (PMID 29218509)
- Vegfa (PMID 24971338)

Sirolimus results in increased expression of protein:
- Eno2, Map2 (PMID 26676567)
- Atg5 (PMID 30611790)
- Becn1 (PMID 26648565)
- Birc2 (PMID 21357504)
- Hnrnpd (PMID 17603996)
- Il1b (PMID 24971338)
- Sirt1 (PMID 22561310)
- Trpm6 (PMID 19656910)

Sirolimus results in decreased phosphorylation of protein:
- Mapk3, Rps6kb1, Stat3 (PMID 16391472)
- Eif4b, Rps6 (PMID 24304514)
- Mtor (PMID 18640276)
- Rb1 (PMID 7532117)

Sirolimus results in decreased activity of protein:
- Casp3, Casp7 (PMID 20031680)
- Cdk1, Cdk2 (PMID 7532117)
- Capn1 (PMID 21357504)

Sirolimus results in increased phosphorylation of protein:
- Mapk1, Mapk3, Rps6ka1 (PMID 19151764)
- Akt1 (PMID 24304514)

Sirolimus results in increased expression of protein modified form:
- Casp3, Parp1 (PMID 26825372)
- Map1lc3b (PMID 18640276)

Sirolimus affects the expression of mRNA:
- Il1b, Mki67, Ptgs2 (PMID 24971338)

Sirolimus affects the expression of protein:
- Il2 (PMID 24971338)
- Notch1 (PMID 26676567)
- Nphs2 (PMID 19671594)

Sirolimus affects the localization of protein:
- Birc2 (PMID 21357504)
- Map1lc3b (PMID 18640276)

Sirolimus binds to protein:
- Fkbp1a (PMID 17438408)

Sirolimus results in decreased expression of protein modified form:
- Mtor (PMID 22561310)

Sirolimus results in increased stability of protein:
- Pdcd4 (PMID 24304514)

Sirolimus results in increased activity of protein:
- Ppp2ca (PMID 26046303)

Interactions in context:
- Sirolimus inhibits the reaction [Isoproterenol results in decreased expression of ACADL mRNA] (PMID 25045214)
- TNF protein inhibits the reaction [Sirolimus inhibits the reaction [Isoproterenol results in decreased expression of ACADL mRNA]] (PMID 25045214)
- Sirolimus inhibits the reaction [Isoproterenol results in decreased expression of ACADM mRNA] (PMID 25045214)
- TNF protein inhibits the reaction [Sirolimus inhibits the reaction [Isoproterenol results in decreased expression of ACADM mRNA]] (PMID 25045214)
- Sirolimus inhibits the reaction [Corticosterone results in decreased expression of ACAN protein] (PMID 38759937)
- Sirolimus inhibits the reaction [AGT protein affects the localization of Calcium] (PMID 21613610)
- Resveratrol inhibits the reaction [Sirolimus results in increased phosphorylation of AKT1 protein] (PMID 24304514)
- Sirolimus inhibits the reaction [Cadmium Chloride results in increased phosphorylation of AKT1 protein] (PMID 26046303)
- Sirolimus inhibits the reaction [IGF1 protein inhibits the reaction [Isoflurane results in decreased phosphorylation of AKT1 protein]] (PMID 25597859)
- [Resveratrol co-treated with Sirolimus] results in decreased phosphorylation of AKT1S1 protein (PMID 24304514)
- Sirolimus inhibits the reaction [Cadmium Chloride results in increased phosphorylation of AKT3 protein] (PMID 26046303)
- Rosiglitazone inhibits the reaction [Sirolimus results in decreased expression of AQP2 protein] (PMID 19656910)
- Sirolimus inhibits the reaction [cadmium acetate results in increased expression of ATF4 protein] (PMID 29870746)
- [Sirolimus co-treated with cadmium acetate] results in increased expression of ATG5 mRNA (PMID 29870746)
- Sirolimus inhibits the reaction [Epirubicin results in decreased expression of ATG5 protein] (PMID 29505745)
- Sirolimus inhibits the reaction [OTUD7B protein inhibits the reaction [Doxorubicin results in increased expression of ATG5 protein]] (PMID 36639017)
- Sirolimus inhibits the reaction [[Particulate Matter co-treated with Rotenone] results in decreased expression of ATG5 protein] (PMID 33823232)
- Sirolimus promotes the reaction [Lipopolysaccharides results in increased expression of ATG5 protein] (PMID 37654027)
- Sirolimus promotes the reaction [N-(1,3-benzodioxol-5-ylmethyl)-2,6-dichlorobenzamide inhibits the reaction [Glucose results in decreased expression of ATG5 protein]] (PMID 29128638)
- Sirolimus inhibits the reaction [lactacystin results in decreased expression of BCL2 protein] (PMID 18640276)
- Sirolimus inhibits the reaction [[Particulate Matter co-treated with Rotenone] results in decreased expression of BCL2 protein] (PMID 33823232)
- Sirolimus inhibits the reaction [Rotenone results in decreased expression of BCL2 protein] (PMID 33823232)
- [Sirolimus co-treated with cadmium acetate] results in increased expression of BECN1 mRNA (PMID 29870746)
- Sirolimus inhibits the reaction [Epirubicin results in decreased expression of BECN1 protein] (PMID 29505745)
- Sirolimus inhibits the reaction [[Particulate Matter co-treated with Rotenone] results in decreased expression of BECN1 protein] (PMID 33823232)
- Sirolimus inhibits the reaction [SIRT4 protein inhibits the reaction [Doxorubicin results in increased expression of BECN1 protein]] (PMID 35134463)
- Sirolimus promotes the reaction [2,4,4'-trichlorobiphenyl results in increased expression of BECN1 protein] (PMID 29518472)
- Sirolimus promotes the reaction [2,5,2',5'-tetrachlorobiphenyl results in increased expression of BECN1 protein] (PMID 29518472)
- Sirolimus promotes the reaction [T-2 Toxin results in increased expression of BECN1 mRNA] (PMID 30629952)
- Sirolimus inhibits the reaction [BTC protein affects the localization of CDKN1A protein] (PMID 19105244)
- Sirolimus inhibits the reaction [BTC protein affects the localization of CDKN1B protein] (PMID 19105244)
- Sirolimus inhibits the reaction [BTC protein results in increased expression of CCND1 protein] (PMID 19105244)
- Sirolimus inhibits the reaction [Cadmium Chloride results in increased phosphorylation of CAMK2A protein] (PMID 21933187)
- Sirolimus inhibits the reaction [Lipopolysaccharides results in increased cleavage of CASP1 protein] (PMID 37654027)
- Sirolimus inhibits the reaction [[Zearalenone co-treated with Lipopolysaccharides] results in increased expression of CASP1 protein modified form] (PMID 31586597)
- Sirolimus inhibits the reaction [cadmium acetate results in increased expression of CASP12 protein] (PMID 29870746)
- [2-(2-amino-3-methoxyphenyl)-4H-1-benzopyran-4-one co-treated with Sirolimus] inhibits the reaction [Cadmium Chloride results in increased cleavage of CASP3 protein] (PMID 26046303)
- PTEN protein promotes the reaction [Sirolimus inhibits the reaction [Cadmium Chloride results in increased cleavage of CASP3 protein]] (PMID 26046303)
- [Sirolimus co-treated with Resveratrol] results in increased cleavage of CASP3 protein (PMID 24304514)
- Sirolimus inhibits the reaction [Cadmium Chloride results in increased cleavage of CASP3 protein] (PMID 26046303)
- Sirolimus inhibits the reaction [decamethrin results in increased cleavage of CASP3 protein] (PMID 26588882)
- Sirolimus inhibits the reaction [Methamphetamine results in increased cleavage of CASP3 protein] (PMID 34374793)
- Sirolimus inhibits the reaction [morroniside inhibits the reaction [Hydrogen Peroxide results in increased activity of CASP3 protein]] (PMID 32954801)
- Sirolimus inhibits the reaction [[Particulate Matter co-treated with Rotenone] results in increased cleavage of CASP3 protein] (PMID 33823232)
- Sirolimus inhibits the reaction [Staurosporine results in increased cleavage of CASP3 protein] (PMID 16497721)
- Sirolimus inhibits the reaction [T-2 Toxin results in increased expression of CASP3 protein modified form] (PMID 30629952)
- Sirolimus promotes the reaction [decamethrin results in increased cleavage of CASP3 protein] (PMID 26588882)
- Sirolimus results in decreased cleavage of and results in decreased activity of CASP3 protein (PMID 21357504)
- Sirolimus inhibits the reaction [Cadmium Chloride results in increased cleavage of CASP7 protein] (PMID 26046303)
- Sirolimus inhibits the reaction [Staurosporine results in increased cleavage of CASP9 protein] (PMID 16497721)
- [Swainsonine co-treated with Sirolimus] results in increased cleavage of CASP9 protein (PMID 33186601)
- Sirolimus inhibits the reaction [IGF1 protein results in increased expression of CCND1 protein] (PMID 19105244)
- Sirolimus inhibits the reaction [FSHB protein results in increased expression of CCND2 mRNA] (PMID 17510244)
- NFE2L2 protein promotes the reaction [Sirolimus inhibits the reaction [Paraquat results in decreased expression of CDH1 protein]] (PMID 28624451)
- Sirolimus inhibits the reaction [Paraquat results in decreased expression of CDH1 mRNA] (PMID 28624451)
- Sirolimus inhibits the reaction [Paraquat results in decreased expression of CDH1 protein] (PMID 28624451)
- Sirolimus promotes the reaction [Dibutyl Phthalate results in decreased expression of CDH1 mRNA] (PMID 30053495)
- Sirolimus promotes the reaction [Dibutyl Phthalate results in decreased expression of CDH1 protein] (PMID 30053495)
- Sirolimus promotes the reaction [Dibutyl Phthalate results in increased expression of CDH2 mRNA] (PMID 30053495)
- Sirolimus promotes the reaction [Dibutyl Phthalate results in increased expression of CDH2 protein] (PMID 30053495)
- Niacinamide inhibits the reaction [Sirolimus inhibits the reaction [Glucose results in increased expression of CDKN1A protein]] (PMID 22561310)
- Sirolimus inhibits the reaction [Glucose results in increased expression of CDKN1A protein] (PMID 22561310)
- Sirolimus inhibits the reaction [IGF1 protein affects the localization of CDKN1A protein] (PMID 19105244)
- Sirolimus inhibits the reaction [N-(1,3-dimethylbutyl)-N'-phenyl-p-phenylenediamine quinone results in increased expression of CDKN1A protein] (PMID 38604309)
- SIRT1 protein promotes the reaction [Sirolimus inhibits the reaction [Glucose results in increased expression of CDKN1A protein]] (PMID 22561310)
- Niacinamide inhibits the reaction [Sirolimus inhibits the reaction [Glucose results in increased expression of CDKN1B protein]] (PMID 22561310)
- Sirolimus inhibits the reaction [Glucose results in increased expression of CDKN1B protein] (PMID 22561310)
- Sirolimus inhibits the reaction [IGF1 protein affects the localization of CDKN1B protein] (PMID 19105244)
- SIRT1 protein promotes the reaction [Sirolimus inhibits the reaction [Glucose results in increased expression of CDKN1B protein]] (PMID 22561310)
- Sirolimus inhibits the reaction [Carbon Tetrachloride results in increased expression of COL1A2 mRNA] (PMID 10535884)
- Sirolimus inhibits the reaction [Isoproterenol results in decreased expression of CPT1B mRNA] (PMID 25045214)
- TNF protein inhibits the reaction [Sirolimus inhibits the reaction [Isoproterenol results in decreased expression of CPT1B mRNA]] (PMID 25045214)
- Sirolimus inhibits the reaction [Isoproterenol results in decreased expression of CPT2 mRNA] (PMID 25045214)
- TNF protein inhibits the reaction [Sirolimus inhibits the reaction [Isoproterenol results in decreased expression of CPT2 mRNA]] (PMID 25045214)
- Sirolimus promotes the reaction [Dibutyl Phthalate results in increased expression of CTNNB1 mRNA] (PMID 30053495)
- Sirolimus inhibits the reaction [Cadmium Chloride results in increased expression of CYBA protein] (PMID 21195169)
- Sirolimus inhibits the reaction [Cadmium Chloride results in increased expression of CYBB protein] (PMID 21195169)
- Sirolimus inhibits the reaction [cadmium acetate results in increased expression of DDIT3 protein] (PMID 29870746)
- Sirolimus inhibits the reaction [Lipopolysaccharides results in increased expression of DDIT3 protein] (PMID 37654027)
- Sirolimus inhibits the reaction [TSC2 gene mutant form results in increased expression of DDIT3 protein] (PMID 19420259)
- Sirolimus inhibits the reaction [EDN1 protein results in increased activity of RPS6KB1 protein] (PMID 12411397)
- Sirolimus inhibits the reaction [EDN1 protein results in increased phosphorylation of EIF4EBP1 protein] (PMID 12411397)
- Sirolimus inhibits the reaction [Lipopolysaccharides results in increased phosphorylation of EIF2AK3 protein] (PMID 37654027)
- Sirolimus inhibits the reaction [cadmium acetate results in increased phosphorylation of EIF2S1 protein] (PMID 29870746)
- [Sirolimus co-treated with Resveratrol] results in decreased phosphorylation of EIF4B protein (PMID 24304514)
- Sirolimus inhibits the reaction [Phenylephrine results in increased phosphorylation of EIF4E protein] (PMID 15757502)
- Sirolimus inhibits the reaction [Cadmium results in increased phosphorylation of EIF4EBP1 protein] (PMID 21933187)
- Sirolimus inhibits the reaction [MAP2K1 protein results in increased phosphorylation of EIF4EBP1 protein] (PMID 12411397)
- Sirolimus inhibits the reaction [Phenylephrine results in increased phosphorylation of EIF4EBP1 protein] (PMID 12411397)
- 3-methyladenine inhibits the reaction [Sirolimus results in increased expression of ENO2 protein] (PMID 26676567)
- Chloroquine inhibits the reaction [Sirolimus results in increased expression of ENO2 protein] (PMID 26676567)
- Sirolimus inhibits the reaction [TSC2 gene mutant form results in increased expression of ERO1A mRNA] (PMID 19420259)
- [Sirolimus co-treated with Hydrogen Peroxide] results in increased expression of FGF1 mRNA (PMID 31332898)
- Sirolimus inhibits the reaction [FGF1 protein results in increased expression of POSTN mRNA] (PMID 15121739)
- immunomycin inhibits the reaction [Sirolimus binds to FKBP1A protein] (PMID 7532117)
- Sirolimus promotes the reaction [Cyclosporine affects the expression of GGT1 protein] (PMID 11589784)
- Niacinamide inhibits the reaction [Sirolimus inhibits the reaction [Glucose results in increased expression of GLB1 protein]] (PMID 22561310)
- Sirolimus inhibits the reaction [Glucose results in increased expression of GLB1 protein] (PMID 22561310)
- SIRT1 protein promotes the reaction [Sirolimus inhibits the reaction [Glucose results in increased expression of GLB1 protein]] (PMID 22561310)
- [Sirolimus co-treated with Diethylhexyl Phthalate] results in decreased expression of GNRH1 mRNA (PMID 31212184)
- Sirolimus inhibits the reaction [Diethylhexyl Phthalate results in increased expression of GNRH1 protein] (PMID 31212184)
- Sirolimus promotes the reaction [Cyclosporine affects the expression of GPT protein] (PMID 11589784)
- Sirolimus inhibits the reaction [Lipopolysaccharides results in increased expression of GSDMD protein] (PMID 37654027)
- Sirolimus inhibits the reaction [TSC2 gene mutant form results in increased expression of HMOX1 protein] (PMID 19420259)
- Sirolimus inhibits the reaction [cadmium acetate results in increased expression of HSPA5 protein] (PMID 29870746)
- Sirolimus inhibits the reaction [[IGF1 protein co-treated with U 0126] promotes the reaction [Isoflurane results in decreased phosphorylation of MAPK1 protein]] (PMID 25597859)
- Sirolimus promotes the reaction [Diethylhexyl Phthalate results in increased expression of IGF1 protein] (PMID 31212184)
- Sirolimus promotes the reaction [Diethylhexyl Phthalate results in increased expression of IGF1R protein] (PMID 31212184)
- Sirolimus inhibits the reaction [Isoproterenol results in increased expression of IL1B mRNA] (PMID 25045214)
- Sirolimus inhibits the reaction [Isoproterenol results in increased expression of IL1B protein] (PMID 25045214)
- Sirolimus inhibits the reaction [Pilocarpine results in increased expression of IL1B mRNA] (PMID 23211629)
- Sirolimus inhibits the reaction [Pilocarpine results in increased expression of IL1B protein] (PMID 23211629)
- Sirolimus inhibits the reaction [[Zearalenone co-treated with Lipopolysaccharides] results in increased expression of IL1B protein modified form] (PMID 31586597)
- TNF protein inhibits the reaction [Sirolimus inhibits the reaction [Isoproterenol results in increased expression of IL1B mRNA]] (PMID 25045214)
- TNF protein inhibits the reaction [Sirolimus inhibits the reaction [Isoproterenol results in increased expression of IL1B protein]] (PMID 25045214)
- Sirolimus inhibits the reaction [Isoproterenol results in increased expression of IL2 mRNA] (PMID 25045214)
- Sirolimus inhibits the reaction [Isoproterenol results in increased expression of IL2 protein] (PMID 25045214)
- TNF protein inhibits the reaction [Sirolimus inhibits the reaction [Isoproterenol results in increased expression of IL2 mRNA]] (PMID 25045214)
- TNF protein inhibits the reaction [Sirolimus inhibits the reaction [Isoproterenol results in increased expression of IL2 protein]] (PMID 25045214)
- Sirolimus inhibits the reaction [Carbachol results in increased secretion of INS1 protein] (PMID 14578291)
- Sirolimus inhibits the reaction [Glucose results in increased secretion of INS1 protein] (PMID 14578291)
- Sirolimus inhibits the reaction [INS1 protein results in increased expression of MIR122 mRNA] (PMID 23920219)
- Sirolimus inhibits the reaction [INS1 protein results in increased expression of MIR132 mRNA] (PMID 23920219)
- Sirolimus inhibits the reaction [INS1 protein results in increased expression of MIR212 mRNA] (PMID 23920219)
- Sirolimus inhibits the reaction [INS1 protein results in increased phosphorylation of RPS6KB1 protein] (PMID 21357504)
- [Sirolimus co-treated with Diethylhexyl Phthalate] results in decreased expression of KISS1 mRNA (PMID 31212184)
- Sirolimus inhibits the reaction [Diethylhexyl Phthalate results in increased expression of KISS1 protein] (PMID 31212184)
- [Sirolimus co-treated with Diethylhexyl Phthalate] results in decreased expression of KISS1R mRNA (PMID 31212184)
- Sirolimus inhibits the reaction [Diethylhexyl Phthalate results in increased expression of KISS1R protein] (PMID 31212184)
- Sirolimus inhibits the reaction [N-(1,3-dimethylbutyl)-N'-phenyl-p-phenylenediamine quinone results in increased expression of and affects the localization of LMNB1 protein] (PMID 38604309)
- 3-methyladenine inhibits the reaction [Sirolimus results in increased expression of MAP1LC3B protein modified form] (PMID 18640276)
- saikosaponin D inhibits the reaction [Sirolimus results in increased cleavage of MAP1LC3B protein] (PMID 30611790)
- Sirolimus inhibits the reaction [Particulate Matter results in increased lipidation of and results in increased localization of MAP1LC3B protein] (PMID 38237716)
- Sirolimus inhibits the reaction [saikosaponin D results in decreased cleavage of MAP1LC3B protein] (PMID 30611790)
- Sirolimus inhibits the reaction [SIRT4 protein inhibits the reaction [Doxorubicin results in increased lipidation of MAP1LC3B protein]] (PMID 35134463)
- Sirolimus promotes the reaction [2,4,4'-trichlorobiphenyl results in increased cleavage of MAP1LC3B protein] (PMID 29518472)
- Sirolimus promotes the reaction [2,5,2',5'-tetrachlorobiphenyl results in increased cleavage of MAP1LC3B protein] (PMID 29518472)
- Sirolimus promotes the reaction [Corticosterone results in increased lipidation of MAP1LC3B protein] (PMID 38759937)
- Sirolimus promotes the reaction [Lipopolysaccharides results in increased lipidation of MAP1LC3B protein] (PMID 37654027)
- Sirolimus promotes the reaction [N-(1,3-benzodioxol-5-ylmethyl)-2,6-dichlorobenzamide inhibits the reaction [Glucose results in decreased expression of MAP1LC3B protein]] (PMID 29128638)
- Sirolimus results in increased expression of and results in increased cleavage of MAP1LC3B protein (PMID 30611790)
- 3-methyladenine inhibits the reaction [Sirolimus results in increased expression of MAP2 protein] (PMID 26676567)
- Chloroquine inhibits the reaction [Sirolimus results in increased expression of MAP2 protein] (PMID 26676567)
- Sirolimus inhibits the reaction [MAP2K1 protein results in increased activity of RPS6KB1 protein] (PMID 12411397)
- [2-(2-amino-3-methoxyphenyl)-4H-1-benzopyran-4-one co-treated with Sirolimus] inhibits the reaction [Cadmium Chloride results in increased phosphorylation of MAPK1 protein] (PMID 26046303)
- Sirolimus inhibits the reaction [Cadmium Chloride results in increased phosphorylation of MAPK1 protein] (PMID 26046303)
- Sirolimus inhibits the reaction [dehydroacetic acid results in increased phosphorylation of MAPK1 protein] (PMID 38103582)
- [Sirolimus results in increased activity of PPP2CA protein] inhibits the reaction [Cadmium Chloride results in increased phosphorylation of MAPK1 protein] (PMID 26046303)
- [2-(2-amino-3-methoxyphenyl)-4H-1-benzopyran-4-one co-treated with Sirolimus] inhibits the reaction [Cadmium Chloride results in increased phosphorylation of MAPK3 protein] (PMID 26046303)
- Sirolimus inhibits the reaction [Cadmium Chloride results in increased phosphorylation of MAPK3 protein] (PMID 26046303)
- Sirolimus inhibits the reaction [dehydroacetic acid results in increased phosphorylation of MAPK3 protein] (PMID 38103582)
- [Sirolimus results in increased activity of PPP2CA protein] inhibits the reaction [Cadmium Chloride results in increased phosphorylation of MAPK3 protein] (PMID 26046303)
- Sirolimus inhibits the reaction [Thioacetamide results in increased activity of MMP2 protein] (PMID 17050028)
- Sirolimus inhibits the reaction [Coal Ash results in decreased expression of MMP9 mRNA] (PMID 17081114)
- [Silicon Dioxide co-treated with Sirolimus] results in decreased phosphorylation of MTOR protein (PMID 33720480)
- Sirolimus inhibits the reaction [1-Methyl-4-phenylpyridinium results in increased expression of MTOR protein] (PMID 26648565)
- Sirolimus inhibits the reaction [2,2',3,5',6-pentachlorobiphenyl results in increased phosphorylation of MTOR protein] (PMID 30132043)
- Sirolimus inhibits the reaction [2,4,4'-trichlorobiphenyl results in increased expression of MTOR protein] (PMID 29518472)
- Sirolimus inhibits the reaction [2,5,2',5'-tetrachlorobiphenyl results in increased expression of MTOR protein] (PMID 29518472)
- Sirolimus inhibits the reaction [chromium hexavalent ion results in increased phosphorylation of MTOR protein] (PMID 30236763)
- Sirolimus inhibits the reaction [dehydroacetic acid results in increased expression of and results in increased phosphorylation of MTOR protein] (PMID 38103582)
- Sirolimus inhibits the reaction [Diethylhexyl Phthalate results in increased expression of MTOR protein] (PMID 31212184)
- Sirolimus inhibits the reaction [Isoproterenol results in increased phosphorylation of MTOR protein] (PMID 17623046, 25045214)
- Sirolimus inhibits the reaction [OTUD7B protein inhibits the reaction [Doxorubicin results in decreased phosphorylation of MTOR protein]] (PMID 36639017)
- Sirolimus inhibits the reaction [Paraquat results in increased phosphorylation of MTOR protein] (PMID 27324791)
- Sirolimus inhibits the reaction [[Particulate Matter co-treated with Rotenone] results in increased expression of MTOR protein] (PMID 33823232)
- Sirolimus inhibits the reaction [Roxarsone results in increased expression of and results in increased phosphorylation of MTOR protein] (PMID 35985552)
- Sirolimus inhibits the reaction [SIRT4 protein inhibits the reaction [Doxorubicin results in decreased phosphorylation of MTOR protein]] (PMID 35134463)
- TNF protein inhibits the reaction [Sirolimus inhibits the reaction [Isoproterenol results in increased phosphorylation of MTOR protein]] (PMID 25045214)
- Sirolimus inhibits the reaction [Isoproterenol results in increased expression of MYH7 mRNA] (PMID 25045214)
- TNF protein inhibits the reaction [Sirolimus inhibits the reaction [Isoproterenol results in increased expression of MYH7 mRNA]] (PMID 25045214)
- Sirolimus inhibits the reaction [Cadmium Chloride results in increased expression of NCF1 protein] (PMID 21195169)
- Sirolimus inhibits the reaction [Cadmium Chloride results in increased expression of NCF2 protein] (PMID 21195169)
- Sirolimus inhibits the reaction [Cadmium Chloride results in increased expression of NCF4 protein] (PMID 21195169)
- NFE2L2 protein promotes the reaction [Sirolimus inhibits the reaction [Paraquat results in increased expression of SNAI1 protein]] (PMID 28624451)
- NFE2L2 protein promotes the reaction [Sirolimus inhibits the reaction [Paraquat results in increased expression of VIM protein]] (PMID 28624451)
- Sirolimus inhibits the reaction [Paraquat results in decreased expression of NFE2L2 mRNA] (PMID 28624451)
- Sirolimus inhibits the reaction [Paraquat results in decreased expression of NFE2L2 protein] (PMID 28624451)
- Sirolimus inhibits the reaction [Isoproterenol results in increased degradation of NFKBIA protein] (PMID 25045214)
- Sirolimus inhibits the reaction [Pilocarpine results in increased phosphorylation of NFKBIA protein] (PMID 23211629)
- Sirolimus inhibits the reaction [Lipopolysaccharides results in increased expression of NLRP3 protein] (PMID 37654027)
- Sirolimus inhibits the reaction [Pilocarpine results in increased expression of NOS2 mRNA] (PMID 23211629)
- Sirolimus inhibits the reaction [Pilocarpine results in increased expression of NOS2 protein] (PMID 23211629)
- Sirolimus inhibits the reaction [Isoproterenol results in increased expression of NPPA mRNA] (PMID 25045214)
- Sirolimus inhibits the reaction [Rosiglitazone results in increased expression of NPPA mRNA] (PMID 19397913)
- TNF protein inhibits the reaction [Sirolimus inhibits the reaction [Isoproterenol results in increased expression of NPPA mRNA]] (PMID 25045214)
- Sirolimus inhibits the reaction [Isoproterenol results in increased expression of NPPB mRNA] (PMID 25045214)
- TNF protein inhibits the reaction [Sirolimus inhibits the reaction [Isoproterenol results in increased expression of NPPB mRNA]] (PMID 25045214)
- Sirolimus inhibits the reaction [OTUD7B protein inhibits the reaction [Doxorubicin results in decreased expression of SQSTM1 protein]] (PMID 36639017)
- [Sirolimus co-treated with Resveratrol] results in increased cleavage of PARP1 protein (PMID 24304514)
- Sirolimus inhibits the reaction [Methamphetamine results in increased cleavage of PARP1 protein] (PMID 34374793)
- TSC2 protein inhibits the reaction [[Sirolimus co-treated with Resveratrol] results in increased cleavage of PARP1 protein] (PMID 24304514)
- [Troglitazone co-treated with Sirolimus] results in decreased expression of PCK1 mRNA (PMID 10446394)
- Resveratrol inhibits the reaction [Sirolimus results in increased stability of PDCD4 protein] (PMID 24304514)
- [Sirolimus co-treated with Diethylhexyl Phthalate] results in decreased phosphorylation of PIK3CG protein (PMID 31212184)
- Sirolimus inhibits the reaction [[Particulate Matter co-treated with Rotenone] results in decreased expression of PINK1 protein] (PMID 33823232)
- Sirolimus inhibits the reaction [Isoproterenol results in decreased expression of PPARA mRNA] (PMID 25045214)
- Sirolimus inhibits the reaction [Isoproterenol results in decreased expression of PPARA protein] (PMID 25045214)
- TNF protein inhibits the reaction [Sirolimus inhibits the reaction [Isoproterenol results in decreased expression of PPARA mRNA]] (PMID 25045214)
- TNF protein inhibits the reaction [Sirolimus inhibits the reaction [Isoproterenol results in decreased expression of PPARA protein]] (PMID 25045214)
- Sirolimus inhibits the reaction [Isoproterenol results in decreased expression of PPARGC1A mRNA] (PMID 25045214)
- Sirolimus inhibits the reaction [Isoproterenol results in decreased expression of PPARGC1A protein] (PMID 25045214)
- TNF protein inhibits the reaction [Sirolimus inhibits the reaction [Isoproterenol results in decreased expression of PPARGC1A mRNA]] (PMID 25045214)
- TNF protein inhibits the reaction [Sirolimus inhibits the reaction [Isoproterenol results in decreased expression of PPARGC1A protein]] (PMID 25045214)
- Sirolimus inhibits the reaction [Cadmium Chloride results in increased phosphorylation of and results in decreased methylation of PPP2CA protein] (PMID 26046303)
- Sirolimus inhibits the reaction [Cadmium Chloride results in decreased phosphorylation of PRKAA1 protein] (PMID 21195169)
- Sirolimus inhibits the reaction [[Particulate Matter co-treated with Rotenone] results in decreased expression of PRKN protein] (PMID 33823232)
- Sirolimus inhibits the reaction [Cadmium Chloride results in decreased expression of PTEN protein] (PMID 21195169, 26046303)
- Sirolimus inhibits the reaction [Pilocarpine results in increased expression of PTGS2 mRNA] (PMID 23211629)
- Sirolimus inhibits the reaction [Pilocarpine results in increased expression of PTGS2 protein] (PMID 23211629)
- Sirolimus inhibits the reaction [Isoproterenol results in increased expression of PTPN5 protein] (PMID 17623046)
- Sirolimus inhibits the reaction [Cadmium Chloride results in increased expression of RAC1 protein] (PMID 21195169)
- Sirolimus inhibits the reaction [Isoproterenol affects the localization of RELA protein] (PMID 25045214)
- Sirolimus inhibits the reaction [Zearalenone results in increased phosphorylation of and affects the localization of RELA protein] (PMID 31586597)
- [Resveratrol co-treated with Sirolimus] results in decreased phosphorylation of RPS6 protein (PMID 24304514)
- [Sirolimus co-treated with Resveratrol] results in decreased phosphorylation of RPS6KB1 protein (PMID 24304514)
